Regulon: ArgR regulon
Organism: Staphylococcus capitis SK14
Source: RegPrecise 3
Regulator type: Transcription factor
Regulation mode: repressor
Size: 11 genes in 4 operons
Method: comparative genomics reconstruction; positions are relative to the first gene's start codon
Biological process: Arginine biosynthesis; Arginine degradation
Effector: Arginine
Regulator family: ArgR
Regulator locus tag: STACA0001_1758
Regulog: ArgR - Staphylococcaceae

Regulated operons:
Operon artPQ-artM
  Sites: TTGCATTATTATAAGT at -61 (score 4.3); ATGTATAATAATGTAT at -41 (score 4.6); ATGTATATTTATTTAG at -31 (score 4.5)
  artPQ (STACA0001_0720): Arginine ABC transporter, substrate-binding and permease protein
  artM (STACA0001_0719): Arginine ABC transporter, ATP-binding protein
Operon argR-recN
  Site: TTGTATAAATATTCGT at -33 (score 5)
  argR (STACA0001_1758): arginine repressor
  recN (STACA0001_1757): DNA repair protein
Operon argG-argH
  Site: tTGaATAtTTATgtAa at -98 (score 4.3)
  argG (STACA0001_0165): argininosuccinate synthase
  argH (STACA0001_0166): argininosuccinate lyase
Operon arcA-arcB-arcD-arcC-arcR
  Sites: TTGACTAACTATTCAT at -243 (score 4.1); ATGTATAAACAATCAT at -140 (score 4.6)
  arcA (STACA0001_1845): arginine deiminase
  arcB (STACA0001_1844): ornithine carbamoyltransferase
  arcD (STACA0001_1843): arginine/ornithine antiporter
  arcC (STACA0001_1842): carbamate kinase
  arcR (STACA0001_1841): transcription regulator of arginine catabolism, Crp/Fnr family
